Intrinsic and extrinsic apoptotic signalling pathways and points of therapeutic intervention
Targeting cell death signalling in cancer: minimising ‘Collateral damage'. Joanna L Fox, et al. Br J Cancer. 2016 Jun 28;115(1):5-11. PMC4931361, F1

Intrinsic and extrinsic apoptotic signalling pathways and points of therapeutic intervention. Apoptosis can be initiated by signals originating from either the plasma membrane via death receptor ligation (extrinsic pathway) or at the mitochondria (intrinsic pathway). Stimulation of the extrinsic pathway by TRAIL results in TRAIL receptor (TRAIL-R) aggregation and formation of the DISC, in which pro-caspase 8 becomes activated and initiates apoptosis by direct cleavage of downstream effector caspases. The addition of either agonistic TRAIL-R1/R2 antibodies or recombinant human TRAIL (rhTRAIL) has been used to trigger the extrinsic pathway for therapy. The intrinsic pathway is regulated by the BCL-2 family of proteins, which regulate pore formation in the outer mitochondrial membrane and release of apoptogenic factors such as cytochrome c or SMAC from the mitochondria. The release of cytochrome c into the cytosol triggers caspase 9 activation through the formation of the cytochrome c/Apaf-1/caspase 9-containing apoptosome complex. SMAC promotes caspase activation through neutralising the inhibitory effect of IAPs. The intrinsic pathway has been targeted for therapy either by blocking the inhibitory action of the pro-survival BCL-2 family proteins with BH3 mimetics or by inhibiting the anti-apoptotic action of IAPs with SMAC mimetics. The extrinsic and intrinsic pathways are interconnected, for example, by BID, a BH3 domain-containing protein of the BCL-2 family, which upon cleavage by caspase 8 triggers intrinsic apoptosis, thereby further amplifying the signal from the extrinsic pathway.

Possible Homo sapiens genes, matched automatically to the figure's text: MCL1, FADD, BAX, BID, XIAP
